MNXR94832: DHCINM transport via diffusion extracellular to periplasm

Reaction: (E)-caffeate [side 1] = (E)-caffeate [side 2]
Mass and charge balanced. Transport between compartments.

The same reaction in each source database:
- BiGG 34DHCINMtex (DHCINM transport via diffusion extracellular to periplasm): 3,4-Dihydroxy-trans-cinnamate [periplasm] = 3,4-Dihydroxy-trans-cinnamate [extracellular]
- BiGG 34DHCINMtpp (DHCINM transport via diffusion periplasm): 3,4-Dihydroxy-trans-cinnamate [cytosol] = 3,4-Dihydroxy-trans-cinnamate [periplasm]
- BiGG EX_34dhcinm_e (EX 34dhcinm LPAREN e RPAREN): 3,4-Dihydroxy-trans-cinnamate [model boundary] = 3,4-Dihydroxy-trans-cinnamate [extracellular]
- ModelSEED rxn12396 (transport of caffeate [extraorganism-periplasm](passive); 34DHCINMtex; DHCINM transport via diffusion; transport of caffeate (passive)): Caffeate [inside] = Caffeate [outside]
- ModelSEED rxn12785 (DHCINM transport via diffusion ( periplasm); 34DHCINMtpp; DHCINM transport via diffusion; transport of caffeate (passive)): Caffeate [outside] = Caffeate [inside]
- ModelSEED rxn31780 (DHCINM transport via diffusion; TR_met395_c_r; transport of caffeate (passive)): Caffeate [inside] = Caffeate [outside]
